MNXR150299: Strychnine synthesis

Reaction: strychnine (MNXM12963) = 3alpha(S)-strictosidine (MNXM728173)
Not balanced or not checked.
Compounds:
- strychnine (MNXM12963; chebi:90700), C21H23N2O2, charge 1, SMILES O=C1C[C@@H]2OCC=C3C[NH+]4CC[C@]56C7=CC=CC=C7N1[C@H]5[C@H]2[C@H]3C[C@H]46
- 3alpha(S)-strictosidine (MNXM728173; chebi:58193), C27H35N2O9, charge 1, SMILES C=C[C@H]1[C@H](O[C@@H]2O[C@H](CO)[C@@H](O)[C@H](O)[C@H]2O)OC=C(C(=O)OC)[C@H]1C[C@@H]1[NH2+]CCC2=C1NC1=CC=CC=C12

The same reaction in each source database:
- ModelSEED rxn12138 (Strychnine synthesis; R08495): Strictosidine = Strychnine
